Relations of Homo sapiens KIF26B-AS1 in Comparative Toxicogenomics Database, through Pathway Commons

KIF26B-AS1 is affected by Aflatoxin B2 alpha [PMID 30157460]; benzo[a]pyrene [PMID 30157460]; benzo[e]pyrene [PMID 30157460]; methapyrilene [PMID 30157460].